Pathway figure: Top predictive features for not mutated IGHV CLL patients
Paper: A Detailed Catalogue of Multi-Omics Methodologies for Identification of Putative Biomarkers and Causal Molecular Networks in Translational Cancer Research. Efstathios Iason Vlachavas, et al. Int J Mol Sci. 2021 Mar;22(6):2822. PMC8000236, F6
Candidate Homo sapiens genes, from OCR of the figure and alias matching: TP63, PRD, CDC42, IGF1, CXCR1, PPARA

Caption: Top predictive features for not mutated IGHV CLL patients. Each node shows predictive pathway features and edges, which connect shared genes of pathways. Node fill uniformly indicates highest score; yellow = netDx score 3, red = netDx score 10. The size of the nodes displays the amount of genes in the underlying gene set. Selected features required a minimum feature score of 9 out of 10 in at least in 50% of train/test splits.
